AT5G45670, GDSL esterase/lipase (Arabidopsis thaliana)

Lipid-related gene in the LIPID MAPS Proteome Database (LMP010328). Gene ID 834606. UniProt Q9FK75.

Synonyms: MRA19.6; MRA19_6
Alternate names: GDSL esterase/lipase
EC Number: 3.1.1.-
Similarity: Belongs to the 'GDSL' lipolytic enzyme family. {ECO:0000305}.
Subcellular Location: Secreted {ECO:0000305}.
BioCyc pathways: triacylglycerol degradation
GO function: hydrolase activity, acting on ester bonds (IEA)
GO process: lipid catabolic process (IEA)
GO component: extracellular region (IEA)
Domains: Lipase, GDSL